Relations of Homo sapiens OR2L1P in Comparative Toxicogenomics Database, through Pathway Commons

OR2L1P is affected by lead(0) [PMID 19921347].